Biosynthesis of antipain in Streptomyces sp.

Organism: Streptomyces sp. (NCBI taxon 1931)
Biosynthetic class: NRPS, Type I (release by reductive release)
Locus: MT149901.1
Annotation: completeness complete, quality questionable.

Compounds
- antipain: SMILES CC(C)[C@H](C(=O)N[C@@H](CCCN=C(N)N)C=O)NC(=O)[C@H](CCCN=C(N)N)NC(=O)N[C@H](CC1=CC=CC=C1)C(=O)O; structure evidence: Mass spectrometry; database ids npatlas:NPA021186

Assembly line
Modules named Unk have no recorded position, so they may be out of order or listed twice.
Module Unk01 on tycC (NRPS type1): adenylation selecting arginine [Structure-based inference [PMID 33712632]]
Module Unk02 on lgrD (NRPS type1): adenylation selecting phenylalanine [Structure-based inference [PMID 33712632]]
Module Unk03 on lgrB_1 (NRPS type1): adenylation selecting valine [Structure-based inference [PMID 33712632]]

Genes, in cluster order
- efflux_transporter (NAI38-460, QOE83921.1): putative multidrug-efflux transporter. predicted role: transport
- dhbF (NAI38-461, QOE83922.1): dimodular nonribosomal peptide synthase. predicted role: biosynthetic, additional; domain order Condensation_LCL
- tycC (NAI38-462, QOE83923.1): tyrocidine synthase 3. predicted role: biosynthetic; domain order Condensation_LCL - AMP-binding - PCP
- lgrD (NAI38-463, QOE83924.1): linear gramicidin synthase subunit D. predicted role: biosynthetic; domain order AMP-binding - PCP
- lgrB_1 (NAI38-464, QOE83925.1): linear gramicidin synthase subunit B. predicted role: biosynthetic; domain order AMP-binding - PCP
- lgrB_2 (NAI38-465, QOE83926.1): linear gramicidin synthase subunit B. predicted role: biosynthetic, additional; domain order Condensation_LCL - PCP

References: PMID 33712632, PMID 27797509